EC 2.6.1.104: 3-dehydro-glucose-6-phosphate--glutamate transaminase

Reaction catalysed:
- 3-dehydro-D-glucose 6-phosphate + L-glutamate = D-kanosamine 6-phosphate + 2-oxoglutarate
Other names: 3-oxo-glucose-6-phosphate:glutamate aminotransferase
Comments:
- The enzyme, found in the bacterium Bacillus subtilis, is involved in a kanosamine biosynthesis pathway.
Class: Transferases (EC 2.-.-.-) > Transferring nitrogenous groups (EC 2.6.-.-) > Transaminases (EC 2.6.1.-)
Rhea reactions: 3-dehydro-D-glucose 6-phosphate + L-glutamate = D-kanosamine 6-phosphate + 2-oxoglutarate (RHEA:37551)
Cofactors recorded on its proteins: pyridoxal 5'-phosphate (1)
Pathways recorded on its proteins:
- Antibiotic biosynthesis; kanosamine biosynthesis (1)

Swiss-Prot proteins (1 in 1 organisms):
- Bacillus subtilis (strain 168): ntdA (O07566)
